Succinate Accumulation leads to Inhibition, Prolyl hydroxylases
Key event relationship 3304, AOP-Wiki
Upstream event: Succinate Accumulation
Downstream event: Inhibition, Prolyl hydroxylases

Part of:
- Succinate dehydrogenase inactivation leads to cancer through hypoxic-like mechanisms (AOP 546)